MNXR206730: reaction in the MetaNetX namespace

Reaction: 5-trans-PGF2alpha (MNXM1364069) + H2O (WATER) = 9,11-cycloperoxy-15-hydroperoxy-5Z,13E-eicosadienoate (MNXM1560399)
Not balanced or not checked.

The same reaction in each source database:
- VMH RE3459C: 4 h + 9,11-cycloperoxy-15-hydroperoxy-5Z,13E-eicosadienoate => Water + 9,11,15-trihydroxyprosta-5Z,13E-dien-1-oate
